bZIP transcription factor complex, ATF4-FOS
Organism: Homo sapiens
Complex Portal accession: CPX-6564
Also called: ATF4-cFOS transcription factor complex
Assembly: Heterodimer

Transcription factor complex which binds to a specific DNA consensus sequence to regulate transcription. The DNA recognition sequence depends on the composition of the bZIP dimer with the complex either binding to the preferred region of one of the partners or to a novel bZIP cognate site. ATF4 acts both as a regulator of normal cellular processes and also coordinates the general retrograde response to stress, acting downstream of the integrated stress response signaling pathways to decrease global translation.

Properties: Dimerization is mediated by the basic leucine-zipper (bZIP) 60-80 amino acid domain, consisting of a highly conserved DNA binding basic region and a more diversified leucine zipper dimerization region. The latter domain adopts an alpha helical structure where leucine, or leucine-like, side chains line up on the same side of the helix and interact with the alpha helix of the leucine zipper of the other family member to enable dimer formation. DNA binding specificity appears to be linked to low-affinity binding sites which guide transcription factors to their cognate target sites.

Gene Ontology: nucleus (GO:0005634); regulation of transcription by RNA polymerase II (GO:0006357); RNA polymerase II transcription regulatory region sequence-specific DNA binding (GO:0000977); DNA-binding transcription factor activity, RNA polymerase II-specific (GO:0000981); RNA polymerase II transcription regulator complex (GO:0090575); integrated stress response signaling (GO:0140467)

Components:
FOS (Protein c-Fos, UniProt P01100), 1 copy
ATF4 (Cyclic AMP-dependent transcription factor ATF-4, UniProt P18848), 1 copy

Evidence: physical interaction evidence used in manual assertion (ECO:0000353); intact:EBI-26588601
References: PMID 23661758, PMID 28186491, PMID 28566324